Musk (muscle, skeletal, receptor tyrosine kinase)
Mus musculus, PhosphoSitePlus regulatory sites

Protein type: EC 2.7.10.1; KINASE; Kinase, protein; Membrane protein, integral; Protein kinase, TK; Protein kinase, tyrosine (receptor)
UniProt: Q61006

Modified sites with a known effect (2):
- Y553 phosphorylation: RLHPNPMyQRMPLLL | function: molecular association, regulation; intracellular localization | protein binding: DOK7 (induced); CRK (induced) | note: peptide pull-down assay, recruitment of CRK | PMID 34163073
- S751 phosphorylation: GLSRNIYsADYYKAD | function: phosphorylation | PMID 27666825
